Left side:
- 1-octadecanoyl-2-(5Z,8Z,11Z,14Z-eicosatetraenoyl)-sn-glycero-3-phospho-(1D-myo-inositol) [1-octadecanoyl-2-arachidonoyl-sn-glycero-3-phospho-D-myo-inositol(1−)]: CHEBI:133606; formula C47H82O13P, charge -1; SMILES CCCCC/C=C\C/C=C\C/C=C\C/C=C\CCCC(=O)O[C@H](COC(=O)CCCCCCCCCCCCCCCCC)COP(=O)([O-])O[C@@H]1[C@H](O)[C@H](O)[C@@H](O)[C@H](O)[C@H]1O
- O2 [dioxygen]: CHEBI:15379; formula O2, charge 0; SMILES O=O
Right side:
- 1-octadecanoyl-2-(15-hydroperoxy-5Z,8Z,11Z,13E-eicosatetraenoyl)-sn-glycero-3-phospho-(1D-myo-inositol) [1-stearoyl-2-(15-hydroperoxyarachidonoyl)-sn-glycero-3-phospho-1D-myo-inositol(1−)]: CHEBI:146284; formula C47H82O15P, charge -1; SMILES CCCCCCCCCCCCCCCCCC(=O)OC[C@H](COP(=O)([O-])O[C@@H]1[C@H](O)[C@H](O)[C@@H](O)[C@H](O)[C@H]1O)OC(=O)CCC/C=C\C/C=C\C/C=C\C=C\C(CCCCC)OO
Reaction SMILES (left to right): CCCCC/C=C\C/C=C\C/C=C\C/C=C\CCCC(=O)O[C@H](COC(=O)CCCCCCCCCCCCCCCCC)COP(=O)([O-])O[C@@H]1[C@H](O)[C@H](O)[C@@H](O)[C@H](O)[C@H]1O.O=O>>CCCCCCCCCCCCCCCCCC(=O)OC[C@H](COP(=O)([O-])O[C@@H]1[C@H](O)[C@H](O)[C@@H](O)[C@H](O)[C@H]1O)OC(=O)CCC/C=C\C/C=C\C/C=C\C=C\C(CCCCC)OO
Status: approved, chemically balanced.

Enzymes curated in Swiss-Prot (2 proteins, 2 organisms):
- Homo sapiens (Human): ALOX15B, Polyunsaturated fatty acid lipoxygenase ALOX15B (O15296; physiological direction left-to-right; experimental; PMID:27435673)
- Rattus norvegicus (Rat): Alox15b, Polyunsaturated fatty acid lipoxygenase ALOX15B (Q8K4F2; physiological direction left-to-right; by similarity)

Literature: PMID:27435673

These participants make up RHEA:63272: 1-octadecanoyl-2-(5Z,8Z,11Z,14Z-eicosatetraenoyl)-sn-glycero-3-phospho-(1D-myo-inositol) + O2 = 1-octadecanoyl-2-(15-hydroperoxy-5Z,8Z,11Z,13E-eicosatetraenoyl)-sn-glycero-3-phospho-(1D-myo-inositol)
Specific form of: a 1-acyl-2-(5Z,8Z,11Z,14Z-eicosatetraenoyl)-sn-glycero-3-phospho-(1D-myo-inositol) + O2 = a 1-acyl-2-(15-hydroperoxy-5Z,8Z,11Z,13E-eicosatetraenoyl)-sn-glycero-3-phospho-(1D-myo-inositol) (RHEA:63276)
